# Scaphocephaly, maxillary retrusion, and impaired intellectual development
KEGG disease H02932
Category: Congenital malformation

Scaphocephaly, maxillary retrusion, and impaired intellectual development is an autosomal dominant craniosynostosis syndrome characterised by scaphocephaly, macrocephaly, severe maxillary retrusion, and mild intellectual disability. It has been reported that mutations in FGFR2 cause this syndrome. FGFR2 encodes fibroblast growth factor receptor type 2, and plays an essential role in the regulation of cell proliferation, differentiation, migration and apoptosis, and in the regulation of embryonic development.

Genes
FGFR2 (fibroblast growth factor receptor 2)

Classification
Human diseases in ICD-11 classification > 20 Developmental anomalies > Multiple developmental anomalies or syndromes > LD24  Syndromes with skeletal anomalies as a major feature

Cross-references
ICD-11: LD24.GY
MeSH: C566511
OMIM: 609579

References
McGillivray G et al. Familial scaphocephaly syndrome caused by a novel mutation in the FGFR2 tyrosine kinase domain. J Med Genet 42:656-62 (2005) doi:10.1136/jmg.2004.027888
